PMID:32017326 mouse
GO-CAM causal activity model. Organism: Mus musculus.
Gene products: D17H6S56E-5, Hs3st3a1, Hs3st3b1, Tmem59l

Activities:
1. activity of Tmem59l [PMID 32017326]
   part of: branching involved in ureteric bud morphogenesis [PMID 32017326]

2. activity of Hs3st3a1 [PMID 32017326]
   part of: branching involved in ureteric bud morphogenesis [PMID 32017326]

3. activity of Hs3st3b1 [PMID 32017326]
   part of: branching involved in ureteric bud morphogenesis [PMID 32017326]
Other statements:
- D17H6S56E-5 (located in embryo) [PMID 32017326]
- Hs3st3a1 (located in embryo) [PMID 32017326]
- Hs3st3b1 (located in embryo) [PMID 32017326]
- Tmem59l (located in embryo) [PMID 32017326]